isovitexin
Homo sapiens, Comparative Toxicogenomics Database, MeSH C049772

Isovitexin results in increased expression of mRNA:
- CDKN1A, TP53 (PMID 37939611)

Isovitexin results in increased expression of protein:
- CDKN1A, TP53 (PMID 37939611)

Isovitexin results in decreased expression of mRNA:
- CDK2 (PMID 37939611)

Isovitexin results in decreased expression of protein:
- CDK2 (PMID 37939611)

Interactions in context:
- isovitexin inhibits the reaction [ABCB1 protein results in decreased uptake of Daunorubicin] (PMID 34217736)
- isovitexin promotes the reaction [Elacridar inhibits the reaction [ABCB1 protein results in decreased uptake of Rhodamine 123]] (PMID 34217736)

Effects on cell and tissue processes:
- isovitexin results in increased negative regulation of cell growth, in Cell Line, Tumor, HCT116 Cells (PMID 37939611)
- isovitexin results in increased negative regulation of mitotic cell cycle phase transition, in Cell Line, Tumor, HCT116 Cells (PMID 37939611)
- isovitexin results in increased positive regulation of apoptotic process, in Cell Line, Tumor, HCT116 Cells (PMID 37939611)
